Pathway figure: Macroautophagy in the immune system
Paper: Pharmacological regulators of autophagy and their link with modulators of lupus disease. Frédéric Gros, et al. Br J Pharmacol. 2014 Oct;171(19):4337-4359. PMC4209143, Figure 3
Automatic matches of the figure's words to Homo sapiens gene names (unchecked): CD4, TLR9, BCR

Caption: Macroautophagy in the immune system. Macroautophagy is involved in the regulation of innate immunity. (1) Macroautophagy facilitates the elimination of intracellular microorganisms by a mechanism called xenophagy. (2) Macroautophagy machinery contributes to phagocytosis of extracellular pathogens and dead cells by a mechanism called LAP. (3) Macroautophagy contributes to the limitation of IL1-α and IL1-β release by modulating the calpain pathway and the inflammasome respectively. (4) Macroautophagy is an important factor participating in NET release and NETosis of neutrophils. (5) Macroautophagy or its machinery regulates the intensity of IFN-I responses by modulating the trafficking and the amount of PRR. (6) Macroautophagy machinery can also positively influence IFN-I secretion by helping to the relocalization of DNA-containing immune complexes towards TLR9-positive compartments in plasmacytoid dendritic cells. The same mechanism is suspected for DNA containing antigens internalized after interaction with BCR at the surface of B cells. Macroautophagy activity is important at the interface between innate and adaptive immunity. (7) Macroautophagy promotes the presentation of intracellular viral epitopes and self peptides by MHC-II molecules. Macroautophagy is necessary for presentation by B cells of citrullinated epitopes from extracellular origin to CD4 T cells. (8) Macroautophagy contributes to the presentation of both intracellular and extracellular antigens to CD4 T cells by DCs and macrophages. It is also involved the presentation of citrullinated peptides. (9) Cross-presentation by DCs of exogenous antigens is more efficient under active macroautophagy within the antigen-presenting cells. Moreover, macroautophagy activity in phagocytosed cells improves the subsequent presentation of internalized antigens onto MHC-I molecules, to CD8 T cells. Macroautophagy is integral to adaptive immunity. (10) Macroautophagy is needed for peripheral T cell homeostasis and (11) for their survival, activation and polarization. (12) Macroautophagy contributes to B-cell differentiation into plasma cell and/or (13) plasma cell survival. (14) Constitutive macroautophagic activity in the thymus participates in the positive and negative selection of T cells and the prevention of autoreactivity.
